# DNA-directed RNA polymerase III subunit RPC1 (gene POLR3A, UniProt A4IF62, BMDBP00514)

Organism: Bos taurus
Type: enzyme
EC: 2.7.7.6
General function: Transcription
Specific function: DNA-dependent RNA polymerase catalyzes the transcription of DNA into RNA using the four ribonucleoside triphosphates as substrates. Largest and catalytic core component of RNA polymerase III which synthesizes small RNAs, such as 5S rRNA and tRNAs. Forms the polymerase active center together with the second largest subunit. A single-stranded DNA template strand of the promoter is positioned within the central active site cleft of Pol III. A bridging helix emanates from RPC1 and crosses the cleft near the catalytic site and is thought to promote translocation of Pol III by acting as a ratchet that moves the RNA-DNA hybrid through the active site by switching from straight to bent conformations at each step of nucleotide addition. Acts as nuclear and cytosolic DNA sensor involved in innate immune response. Can sense non-self dsDNA that serves as template for transcription into dsRNA. The non-self RNA polymerase III transcripts induce type I interferon and NF- Kappa-B through the RIG-I pathway (By similarity).

## Associated metabolites
Magnesium

## Pathways
Nucleotide Excision Repair (SMP0087268)